lbx1b (ZFIN:ZDB-GENE-050309-27)
GO-CAM causal activity model. Organism: Danio rerio.

Annotated activities:
- lbx1b acts causally upstream of or within regulation of Wnt signaling pathway [genetic interaction: PMID 26820155]
- lbx1b acts causally upstream of or within convergent extension [genetic interaction, mutant phenotype: PMID 26820155]